Text mining of the figure suggests these Homo sapiens genes: SHH, PDGFRA, SUFU, SMO, SMAD2, SMAD4, APC

Caption: Cilia-mediated signaling pathways whose proper regulation is dependent on the proteasome and the structure of the proteasome. a–e SHH, PDGFRα, NOTCH, TGFβ, and canonical WNT signaling is transduced by primary cilia. a In the absence of the ligand SHH, SMO remains in cytoplasmic vesicles and is inhibited by PTCH1. As a result, GLI2 and GLI3 (forming a complex with SUFU) are phosphorylated most likely within the cilium and subsequently get proteolytically processed to their repressor forms (GLI2/3-R) by the proteasome at the ciliary base. In turn, GLI2/3-R translocate into the nucleus and represses the expression of SHH target genes. Importantly, GLI3 is the predominant repressor. When SHH binds to its receptor PTCH1, the SHH/PTCH1 complex leaves the cilium and PTCH1 is not able to inhibit the action of SMO any longer. Thereupon, SMO is transported into the cilium and converts the full-length forms of GLI2 and GLI3 (GLI2/3-FL) into their activator forms. In the course of this conversion process, SUFU dissociates from the complex enabling the GLI2 and GLI3 activator forms to induce SHH target gene expression. b In the ciliary membrane, PDGFRα is bound by its ligand PDGF-AA and subsequently becomes dimerized and phosphorylated. The phosphorylation of PDGFRα induces the activation of the MEK 1/2-ERK 1/2 and AKT/PKB signaling pathways. c Initiating NOTCH signaling, the extracellular domain of a NOTCH ligand (JAGGED or DELTA) binds to the NOTCH receptor which is located in the ciliary membrane. As a result, the NOTCH receptor undergoes a three-step cleavage and finally releases the NOTCH intracellular domain (NIC). NIC enters the nucleus and activates NOTCH target genes. d The receptors of the TGFβ pathway, TGFβ-RI and TGFβ-RII, are located at the ciliary base. When the TGFβ ligand binds to the receptors a heterotetrameric receptor complex composed of TGFβ-RI and TGFβ-RII is formed and activated. This activation results in the phosphorylation and activation of SMAD2 and SMAD3. The phosphorylated SMADs 2 and 3 associate with a co-SMAD called SMAD4. Afterwards, the complex consisting of SMAD2, 3, and 4 enters the nucleus and activates TGFβ target genes. e In the inactive state of the canonical WNT pathway, a destruction complex consisting of APC and AXIN triggers the phosphorylation of β-catenin by GSK3. After this phosphorylation event, β-catenin gets ubiquitinated and finally degraded. In the active state, WNT ligands bind to FRIZZLED and LRP receptors leading to the activation of DSH. DSH recruits the destruction complex to the plasma membrane, thereby interfering phosphorylation of β-catenin. Afterwards, β-catenin translocates into the nucleus and activates canonical WNT target gene expression. Primary cilia restrict canonical WNT signaling because the ciliary protein KIF3A is able to inhibit the phosphorylation of DSH. f The proteasome consists of the catalytic 20S subunit and two regulatory 19S subunits. The 20S subunit displays a cylindrical arrangement of four stacked heptameric rings. Each ring is composed of seven α and β subunits, respectively. Only three subunits (PSMB8-10) display a proteolytic activity equipping the proteasome with trypsin-like, chymotrypsin-like, and caspase-like abilities. The 19S subunit can be subdivided into two subcomplexes: a base complex (being constituted of six ATPases [PSMC1-6] and three non-ATPases [PSMD1, 2 and 4]) and a lid complex (consisting of nine non-ATPases [PSMD3, 6-8, 11-14, and SHFM1])
Paper: The cilia-regulated proteasome and its role in the development of ciliopathies and cancer. Christoph Gerhardt, et al. Cilia. 2016;5:14. PMC4901515, Fig. 1
Pathway figure: Cilia-mediated signaling pathways whose proper regulation is dependent on the proteasome and the structure of the proteasome
